2,3-dihydroxybenzoate biosynthesis

Organisms with evidence: Arabidopsis thaliana, Pseudomonas aeruginosa, Vibrio cholerae, Bacillus subtilis, Escherichia coli str. K-12 substr. MG1655, Yersinia enterocolitica, Catharanthus roseus
Source: MetaCyc

Reactions in order:
1. chorismate <=> isochorismate (EC 5.4.4.2; ISOCHORSYN-RXN)
   enzyme: isochorismate synthase [Arabidopsis thaliana], encoded by ICS1 (At1g74710); located in chloroplast
   enzyme: isochorismate synthase [Pseudomonas aeruginosa], encoded by pchA (PA4231)
   enzyme: vibriobactin-specific isochorismate synthase [Vibrio cholerae], encoded by vibC (VC_0773)
   enzyme: isochorismate synthase [Bacillus subtilis], encoded by menF (BSU30830), dhbC (BSU31990)
   enzyme: isochorismate synthase, gene not recorded; cofactors: Mg2+
   enzyme: isochorismate synthase [Escherichia coli], encoded by entC (b0593); cofactors: Mg2+
   enzyme: isochorismate synthase [Escherichia coli], encoded by menF (b2265); cofactors: Mg2+; inhibited by N-ethylmaleimide, 2-mercaptoethanol, L-dithiothreitol; located in cytosol
   enzyme: isochorismate synthase [Yersinia enterocolitica], encoded by irp9 (Q9X9I8)
   enzyme: isochorismate synthase [Catharanthus roseus], encoded by ICS
2. H2O + isochorismate => pyruvate + (2S,3S)-2,3-dihydroxy-2,3-dihydrobenzoate (EC 3.3.2.1; ISOCHORMAT-RXN)
   enzyme: isochorismatase, gene not recorded (protein holo EntB)
   enzyme: isochorismatase [Bacillus subtilis], encoded by dhbB (BSU31970)
   enzyme: vibriobactin-specific isochorismatase, gene not recorded (protein holo-[VibB protein monomer])
   enzyme: isochorismatase [Vibrio cholerae], encoded by vibB
   enzyme: isochorismatase [Escherichia coli], encoded by entB; located in cytosol, inner membrane (sensu Gram-negative Bacteria)
3. (2S,3S)-2,3-dihydroxy-2,3-dihydrobenzoate + NAD+ => 2,3-dihydroxybenzoate + NADH + H+ (EC 1.3.1.28; DHBDEHYD-RXN)
   enzyme: 2,3-dihydro-2,3-dihydroxybenzoate dehydrogenase [Escherichia coli], encoded by entA (b0596); located in cytosol
   enzyme: 2,3-dihydro-2,3-dihydroxybenzoate dehydrogenase [Vibrio cholerae], encoded by vibA (VC_0774)
   enzyme: 2,3-dihydro-2,3-dihydroxybenzoate dehydrogenase [Bacillus subtilis], encoded by dhbA (BSU32000)

Genes (14): ICS1, pchA, vibC, menF, entC, dhbC, irp9, ICS, dhbB, vibB, entB, entA, vibA, dhbA

Identifier: PWY-5901
Pathway class: Aromatic Compound Biosynthesis
Part of: enterobactin biosynthesis; bacillibactin biosynthesis; vibriobactin biosynthesis
Expected taxonomic range: Bacteria
